(GlcNAc)6 (Man)3 (Asn)1
KEGG glycan G00021

Properties
* Mass: 1705.6 (Asn)
* Composition: (GlcNAc)6 (Man)3 (Asn)1

Reactions
* UDP-N-acetyl-D-glucosamine + G00020 <=> UDP + G00021 (R05991, EC 2.4.1.155)
* UDP-N-acetyl-D-glucosamine + G00021 <=> UDP + G00022 (R05992, EC 2.4.1.201)

Pathways
* N-Glycan biosynthesis (map00510)
* Metabolic pathways (map01100)

Modules
* N-glycan biosynthesis, complex type (M00075)

Orthologs
* alpha-1,3(6)-mannosylglycoprotein beta-1,6-N-acetyl-glucosaminyltransferase [EC:2.4.1.155] (K00744)

Cross-references
* CCSD:  7728 12812 30030 42026 43247 47825
* GlycomeDB: 1648
* JCGGDB: JCGG-STR006994
